Pathway figure: Hepcidin Regulation in the Anemia of Inflammation
Paper: Hepcidin Regulation in the Anemia of Inflammation. Chia-Yu Wang, et al. Curr Opin Hematol. ;23(3):189-197. PMC4993159, Figure 2
Text mining of the figure suggests these Homo sapiens genes: HJV, IL6, STAT3, HAMP

Caption: Agents targeting the BMP/SMAD pathway include: LDN-193189 inhibiting BMP type I receptor activity; soluble hemojuvelin fusion protein (sHJV), heparin, and BMP6 antibody (Ab) sequestering BMP ligands; hemojuvelin (HJV) Ab neutralizing HJV function; and follistatin-315 sequestering Activin B. Agents inhibiting IL6-STAT3 signaling include: Siltuximab neutralizing IL6, hydrogen sulfide suppressing IL6 and STAT3, and Tocilizumab targeting the IL6 receptor (IL6R). Agents targeting hepcidin and ferroportin (FPN) include: hepcidin Ab, anticalins (PRS-080) and spiegelmers (NOX-H94) inhibiting hepcidin protein; hepcidin antisense oligonucleotides (ASO) targeting hepcidin mRNA; and FPN Ab (LY2928057) targeting the hepcidin binding site on FPN.
